MNXR117829: oleoyl-[acyl-carrier-protein] hydrolase

Reaction: (8Z,11Z,14Z)-eicosatrienoate + H(+) + a soluble [acyl-carrier protein] = a dihomo gamma linolenoyl [acp] + H2O
Mass and charge balanced.
Compounds:
- (8Z,11Z,14Z)-eicosatrienoate (MNXM1370278; chebi:71589), C20H33O2, charge -1, SMILES CCCCC/C=C\C/C=C\C/C=C\CCCCCCC(=O)[O-]
- H(+) (MNXM1; mnx:PROTON), H, charge 1, SMILES [H+]
- a soluble [acyl-carrier protein] (MNXM740695; metacycM:ACP), C14H25N3O8PS*2, charge -1, SMILES [*]N[C@@H](COP(=O)([O-])OCC(C)(C)[C@@H](O)C(=O)NCCC(=O)NCCS)C([*])=O
- a dihomo gamma linolenoyl [acp] (MNXM97686; metacycM:dihomogammalinolenoyl-acp), C34H57N3O9PS*2, charge -1, SMILES [*]N[C@@H](COP(=O)([O-])OCC(C)(C)[C@@H](O)C(=O)NCCC(=O)NCCSC(=O)CCCCCC/C=C\C/C=C\C/C=C\CCCCC)C([*])=O
- H2O (WATER; mnx:WATER), H2O, charge 0, SMILES [H]O[H]
EC numbers: 3.1.2.14 (oleoyl-[acyl-carrier-protein] hydrolase)

The same reaction in each source database:
- MetaCyc RXN-12973: a dihomo gamma linolenoyl [acp] + H2O => di-homo-gamma-linolenate + a soluble [acyl-carrier protein] + H+
